EC 4.2.3.211: (+)-exo-beta-bergamotene synthase

Class: Lyases (EC 4.-.-.-) > Carbon-oxygen lyases (EC 4.2.-.-) > Acting on phosphates (EC 4.2.3.-)
Reaction catalysed:
- (2E,6E)-farnesyl diphosphate = (+)-exo-beta-bergamotene + diphosphate
Rhea reactions: (2E,6E)-farnesyl diphosphate = (+)-exo-beta-bergamotene + diphosphate (RHEA:74587)
Comments:
- The enzyme, characterized from the mold Aspergillus fumigatus, participates in the biosynthesis of the meroterpenoid fumagillin.
Pathways recorded on its proteins:
- Secondary metabolite biosynthesis; terpenoid biosynthesis (1)

Swiss-Prot proteins (1 in 1 organisms):
- Aspergillus fumigatus (strain ATCC MYA-4609 / CBS 101355 / FGSC A1100 / Af293) (Neosartorya fumigata): af520 (M4VQY9)
